Hypothesized tumorigenic pathway consequent to succinate accumulation
The Interplay between Dysregulated Metabolism and Epigenetics in Cancer. Mahmoud Adel Bassal, et al. Biomolecules. 2023 Jun;13(6). PMC10296273, F10

Hypothesized tumorigenic pathway consequent to succinate accumulation. C-II dysfunction leads to accumulation of the succinate. Excess succinate is transported into the cytoplasm where it inhibits prolyl hydroxylases (PHDs), thereby inhibiting HIF degradation. This leads to constitutive activation of HIF, facilitating increased expression of genes commonly associated with tumorigenesis

Possible Homo sapiens genes, matched automatically to the figure's text: SETD2, HIF1A, ARNT, VHL, EGLN1, EGLN3, EGLN2, RAB4B-EGLN2, PDC, SARDH, SDHB, SORD, SDS
